Type: protein
Organism: Homo sapiens

Targets:
[this protein] up-regulates AR by binding. PMID 24243687
[this protein] down-regulates BCL3 by ubiquitination. PMID 20547759

Regulator: TBL1XR1
Identifier: Q9BZK7
Protein name: F-box-like/WD repeat-containing protein TBL1XR1